Regulon: RbsR regulon
Organism: Vibrio cholerae O1 biovar eltor str. N16961
Source: RegPrecise 3
Regulator type: Transcription factor
Regulation mode: repressor
Size: 6 genes in 1 operons
Method: comparative genomics reconstruction; positions are relative to the first gene's start codon
Biological process: Ribose utilization
Effector: Ribose
Regulator family: LacI
Regulator locus tag: VCA0132
Regulog: RbsR - Vibrionales

Regulated operons:
Operon rbsD-rbsA-rbsC-rbsB-rbsK-rbsR
  Site: TCATCGAAACGTTTCGATGT at -86 (score 7)
  rbsD (VCA0127): D-ribose pyranase (D-ribose mutarotase) (EC 5.5.1.n1)
  rbsA (VCA0128): Ribose ABC transport system, ATP-binding protein RbsA (TC 3.A.1.2.1)
  rbsC (VCA0129): Ribose ABC transport system, permease protein RbsC (TC 3.A.1.2.1)
  rbsB (VCA0130): Ribose ABC transport system, periplasmic ribose-binding protein RbsB (TC 3.A.1.2.1)
  rbsK (VCA0131): Ribokinase (EC 2.7.1.15)
  rbsR (VCA0132): Transcriptional repressor of ribose utilization, LacI family
